Oncolytic Viro-Immunotherapy: An Emerging Option in the Treatment of Gliomas
Oncolytic Viro-Immunotherapy: An Emerging Option in the Treatment of Gliomas. Jiayi Zeng, et al. Front Immunol. 2021;12:721830. PMC8524046, F2

Anti-tumor effects of oncolytic virus (OV) and combination therapy in brain tumor. 1. OVs can selectively or preferentially infect tumor cells and induce tumor lysis. 2. Innate immune response. Tumor cell lysis due to OVs infection can cause the release of tumor associated antigens (TAAs), cell-derived damage-associated molecular patterns (DAMPs) and viral pathogen-associated molecular patterns (PAMPs), which can recruit dendritic cells (DCs) and innate lymphoid cells (e.g. NK cells) for early clearance of virus-infected cells; 3. Adaptive immune response. The release of TAAs, DAMPs, PAMPs, pro-inflammatory cytokines and chemokines by lysed tumor cells can trigger activation of antigen presenting cells (APCs) and promote the priming of cellular mediated immune responses (CTL infiltration); 4. OVs infection leads to the release of TAAs, PAMPs and DAMPs, which can induce innate immune responses (e.g. secretion of TNF-α) against not only infected tumor cells, but also uninfected tumor cells through bystander effects; 5. Infection and replication of oncolytic viruses in tumors can activate anti-tumor immunity and turn “cold” into “hot” tumors, which make combination therapies such as immune checkpoint inhibitors (e.g. PD-1/PD-L1 inhibitor), adoptive cell therapy (e.g. CAR-T), tumor vaccines (e.g. DC vaccine) and immunotherapeutic modulators (e.g. GM-CSF, which can enhance the activation of NK cells and CD8-mediated T cell response) more effective. For glioma specifics, (A) antiviral innate immunity pathways (IFN pathway, TLR pathway) are reduced in glioblastoma cancer stem cells (GBM CSC), which contributes to the tumor cell specificity of OVs. (B) Due to the isolated location surrounded by mitotically silent normal neurons, malignant gliomas may be particularly suitable for treatment with OVs, which require active cell cycles for their replication.
